Organism: Idiomarina loihiensis (strain ATCC BAA-735 / DSM 15497 / L2-TR)

Sub-pathway: AMP from ADP
Step 1 of 1: Adenylate kinase, gene adk (IL1845), UniProt Q5QWR3, EC 2.7.4.3
  AMP + ATP = 2 ADP [RHEA:12973]
  Location: Cytoplasm
  Evidence for the pathway: by sequence model

Sub-pathway: AMP from adenine
Step 1 of 1: Adenine phosphoribosyltransferase, gene apt (IL1850), UniProt Q5QWS1, EC 2.4.2.7
  AMP + diphosphate = 5-phospho-alpha-D-ribose 1-diphosphate + adenine [RHEA:16609]
  Location: Cytoplasm
  Evidence for the pathway: by sequence model

Pathway: AMP biosynthesis via salvage pathway (purine metabolism) in Idiomarina loihiensis (strain ATCC BAA-735 / DSM 15497 / L2-TR).
